Kinase: PRKCD (protein kinase C delta)
Organism: Homo sapiens
Source: PhosphoSitePlus kinase-substrate dataset
Notation: residue and position, then seven residues on each side, with modifiable residues in lower case

Substrates (91):
- ADAM17 (ADAM metallopeptidase domain 17): T735 kPFPAPQtPGRLQPA (in vivo)
- ADD1 (adducin 1): S726 KKKFRtPsFLKKsKK (in vivo and in vitro)
- BAG3 (BAG cochaperone 3): S187 sSSSSSAsLPsSGRs (in vivo and in vitro)
- BCL2 (BCL2 apoptosis regulator): S70 RDPVARtsPLQtPAA (in vivo)
- BEST1 (bestrophin 1): S358 SAQFRRAsFMGSTFN (in vitro)
- BLVRA (biliverdin reductase A): S237 sFHFksGsLENVPNV in Biliv-reduc_cat (in vivo and in vitro); S230 LKRNRyLsFHFksGs in Biliv-reduc_cat (in vivo and in vitro); S33 DLRNPHPsSAFLNLI in GFO_IDH_MocA (in vivo and in vitro); S21 VGVGRAGsVRMRDLR in GFO_IDH_MocA (in vivo and in vitro)
- C5AR1 (complement C5a receptor 1): S334 sVVREsKsFTRsTVD (in vitro)
- CARD9 (caspase recruitment domain family member 9): T231 CKVERKHtLKLRHAM (in vivo and in vitro)
- CAT (catalase): S167 LFPSFIHsQKRNPQT in Catalase (in vitro)
- CDH1 (cadherin 1): T790 TRNDVAPtLMsVPRy (in vivo and in vitro)
- CDK5 (cyclin dependent kinase 5): T77 LHsDkKLtLVFEFCD in Pkinase (in vivo)
- CHAT (choline O-acetyltransferase): S476 HKAAVPAsEKLLLLK in Carn_acyltransf (in vitro); S440 VPTYESAsIRRFQEG in Carn_acyltransf (in vitro)
- CHN2 (chimerin 2): S171 EKVsRRLsRsKNEPR (in vivo and in vitro)
- CTNNB1 (catenin beta 1): S715 GYRQDDPsyRsFHsG (in vivo and in vitro)
- CTTN (cortactin): S405 KtQtPPVsPAPQPtE (in vivo)
- CXCR4 (C-X-C motif chemokine receptor 4): S324 LtsVsRGssLkILsk (in vivo); S325 tsVsRGssLkILskG (in vivo)
- CYBA (cytochrome b-245 alpha chain): T147 ERPQIGGtIkQPPsN in Cytochrom_B558a (in vitro)
- DAB2 (DAB adaptor protein 2): S24 QAAPKAPsKKEKKKG (in vitro)
- DAP3 (death associated protein 3): S31 MGTQARQsIAAHLDN (in vitro); S280 tLKREDksPIAPEEL in DAP3 (in vitro); T237 ItRVRNAtDAVGIVL in DAP3 (in vitro); S185 FDQPLEAstWLkNFk in DAP3 (in vitro); T186 DQPLEAstWLkNFkT in DAP3 (in vitro)
- DNM1L (dynamin 1L): S616 PIPIMPAsPQKGHAV (in vivo)
- EGFR (epidermal growth factor receptor): T678 RHIVRKRtLRRLLQE (in vivo)
- ELAVL1 (ELAV like RNA binding protein 1): S318 GDkILQVsFkTNkSH (in vivo and in vitro); S221 QAQrFrFsPMGVDHM (in vivo and in vitro)
- ENOX2 (ecto-NOX disulfide-thiol exchanger 2): S504 ENLKEKEsCASRLCA (in vivo and in vitro)
- EP300 (EP300 lysine acetyltransferase): S89 SELLRSGsSPNLNMG (in vivo and in vitro)
- FBXO25 (F-box protein 25): S178 DLLQDLSsTLCILIR (in vivo and in vitro)
- FCER1G (Fc epsilon receptor Ig): S69 DGVytGLstRNQEty in ITAM (in vitro)
- FGF1 (fibroblast growth factor 1): S131 VGLKKNGsCKRGPRT in FGF (in vivo and in vitro)
- FLI1 (Fli-1 proto-oncogene, ETS transcription factor): T312 TNGEFKMtDPDEVAR in Ets (in vivo and in vitro)
- FOSL1 (FOS like 1, AP-1 transcription factor subunit): T217 LEPEALHtPTLMTtP (in vivo); T227 LMTtPSLtPFtPSLV (in vivo)
- G6PD (glucose-6-phosphate dehydrogenase): S210 FGRDLQSsDRLSNHI in G6PD_N (in vivo and in vitro); T266 NIACVILtFKEPFGT in G6PD_C (in vivo and in vitro)
- GAPDH (glyceraldehyde-3-phosphate dehydrogenase): T246 NVsVVDLtCrLEkPA in Gp_dh_C (in vivo and in vitro); S241 rVPtANVsVVDLtCr in Gp_dh_C (in vitro)
- GRK2 (G protein-coupled receptor kinase 2): S29 ATPAARAskkILLPE (in vitro, rat kinase)
- GSK3A (glycogen synthase kinase 3 alpha): S21 sGrARtssFAEPGGG (in vitro)
- GSK3B (glycogen synthase kinase 3 beta): S9 SGRPRttsFAEsCkP (in vitro)
- H3C1 (H3 clustered histone 1): T45 PHryrPGtVALrEIR in Histone (in vivo and in vitro)
- HAX1 (HCLS1 associated protein X-1): S210 QPkSYFksIsVtkIT (in vivo and in vitro)
- HDAC5 (histone deacetylase 5): S259 FPLRkTAsEPNLKVR (in vitro)
- HNRNPK (heterogeneous nuclear ribonucleoprotein K): S302 GrGGrGGsrArNLPL (in vivo and in vitro)
- HVCN1 (hydrogen voltage gated channel 1): S77 GMLRKLFsSHRFQVI (in vitro); T9 SKFLRHFtVVGDDYH (in vitro); T29 SKFLRHFtVVGDDyH (in vitro); S97 GMLRKLFsSHRFQVI (in vitro)
- IL6ST (interleukin 6 cytokine family signal transducer): T890 GQVERFEtVGMEAAt (in vivo and in vitro)
- IRS1 (insulin receptor substrate 1): S574 RLPGHRHsAFVPTRs (in vitro); S323 MVGGKPGsFRVRAss (in vitro); S307 TRRsRtEsItAtsPA (in vitro); S441 SPCDFRSsFRsVtPD (in vitro)
- ITGB2 (integrin subunit beta 2): T758 NPLFksAtttVMNPk in Integrin_b_cyt (in vitro); S745 FEkEKLksQWNNDNP in Integrin_b_cyt (in vitro)
- KRT8 (keratin 8): S74 tVNQsLLsPLVLEVD in Keratin_2_head (in vivo)
- LCP1 (lymphocyte cytosolic protein 1): S5 ___MARGsVsDEEMM (in vivo)
- LIMK2 (LIM domain kinase 2): S283 EGtLRRRsLRRsNsI (in vivo and in vitro)
- LMNA (lamin A/C): S22 QAsstPLsPtRItRL (in vivo)
- MARK2 (microtubule affinity regulating kinase 2): T596 rGVssRstFHAGQLR (in vivo and in vitro)
- MCU (mitochondrial calcium uniporter): S92 VISVRLPsRRERCQF (in vitro)
- MET (MET proto-oncogene, receptor tyrosine kinase): S985 PHLDRLVsARsVsPt (in vivo)
- MUC1 (mucin 1, cell surface associated): T1224 RyVPPsstDRsPyEK (in vivo and in vitro)
- NADK (NAD kinase): S46 RGRAKsrsLsAsPAL (in vivo); S64 kEFRRtRsLHGPCPV (in vivo)
- NCF1 (neutrophil cytosolic factor 1): S370 PAVPPRPsADLILNR in p47_phox_C (in vitro); S303 RGAPPRRssIRNAHs in NECFESHC (in vitro); S328 QDAYRRNsVRFLQQR in NECFESHC (in vitro); S348 PGPQsPGsPLEEERQ (in vivo and in vitro); S320 QRsRKRLsQDAYRRN in NECFESHC (in vitro); S359 EERQtQRsKPQPAVP in p47_phox_C (in vitro); S304 GAPPRRssIRNAHsI in NECFESHC (in vivo and in vitro); S315 AHsIHQRsRKRLsQD in NECFESHC (in vitro); S379 DLILNRCsEstKRKL in p47_phox_C (in vivo and in vitro)
- NCF4 (neutrophil cytosolic factor 4): S315 RQARGLPsQKRLFPW in PB1 (in vivo); T154 LRRLRPRtRKVKSVs (in vivo)
- NFE2L2 (NFE2 like bZIP transcription factor 2): S40 SREVFDFsQRRkEYE (in vivo)
- NR2F6 (nuclear receptor subfamily 2 group F member 6): S83 CKSFFKRsIRRNLsY in zf-C4 (in vitro)
- NRG1 (neuregulin 1): S286 LHDRLRQsLRSERNN in Neuregulin (in vivo)
- PA2G4 (proliferation-associated 2G4): S360 ELkALLQssAsRKtQ (in vivo and in vitro)
- PEBP1 (phosphatidylethanolamine binding protein 1): S153 RGKFkVAsFRKKYEL in PBP (in vitro)
- PGR (progesterone receptor): S400 GAEAsARsPRSYLVA in Prog_receptor (in vivo)
- PLD2 (phospholipase D2): T566 FIQRWNFtKTTKAKy (in vivo and in vitro)
- PLSCR1 (phospholipid scramblase 1): T161 CGPSRPFtLRIIDNM in Scramblase (in vivo, rat kinase)
- PLSCR3 (phospholipid scramblase 3): T21 PPPPYPVtPGYPEPA (in vivo and in vitro)
- PPP1R14A (protein phosphatase 1 regulatory inhibitor subunit 14A): T38 QkRHARVtVkYDRRE in PP1_inhibitor (in vitro)
- PPP1R14B (protein phosphatase 1 regulatory inhibitor subunit 14B): T57 VRRQGKVtVkYDRKE in PP1_inhibitor (in vitro)
- PREX1 (phosphatidylinositol-3,4,5-trisphosphate dependent Rac exchange factor 1): S313 RVtGsKKsTKRTKsI (in vivo and in vitro)
- PRKCD (protein kinase C delta): T218 TAANSRDtIFQkERF (in vitro); S503 kENIFGEsRAstFCG in Pkinase (in vitro); S299 NQVtQRAsRRsDsAs (in vivo and in vitro); S302 tQRAsRRsDsAssEP (in vitro); S645 LNEkARLsysDKNLI in Pkinase_C (in vitro); S304 RAsRRsDsAssEPVG (in vivo and in vitro); T295 AEALNQVtQRAsRRs (in vitro); T141 EDEAkFPtMNRRGAI (in vitro)
- PRKD1 (protein kinase D1): S742 GEksFRRsVVGtPAy in Pkinase (in vivo and in vitro); S738 ARIIGEksFRRsVVG in Pkinase (in vivo and in vitro); S412 PLMRVVQsVKHTKRK (in vivo and in vitro)
- PTPN22 (protein tyrosine phosphatase non-receptor type 22): S35 FLkLkRQsTKYKADK (in vivo and in vitro)
- PTPRA (protein tyrosine phosphatase receptor type A): S204 PLLARSPsTNRKYPP (in vivo); S180 QAGSHSNsFRLSNGR (in vivo)
- RASGRP3 (RAS guanyl releasing protein 3): T133 YDWMRRVtQRKKVSK (in vitro)
- RPS3 (ribosomal protein S3): S6 __MAVQIskkRkFVA (in vivo and in vitro); T221 kDEILPttPIsEQkG (in vivo and in vitro)
- RPS6 (ribosomal protein S6): S235 IAKRRRLssLRAsts (in vivo); S236 AKRRRLssLRAstsK (in vivo)
- RPS6KB2 (ribosomal protein S6 kinase B2): S473 PPSGTKKsKRGRGRP (in vivo and in vitro)
- SHC1 (SHC adaptor protein 1): S29 EEWTRHGsFVNKPTR (in vivo and in vitro)
- SHOC2 (SHOC2 leucine rich repeat scaffold protein): T71 VAFSVDNtIKRPNPA (in vitro); S297 GLRYNRLsAIPRSLA in LRR_8 (in vitro)
- SLC29A1 (solute carrier family 29 member 1 (Augustine blood group)): S281 QPTNESHsIkAILkN in Nucleoside_tran (in vivo)
- SLC9A1 (solute carrier family 9 member A1): S648 KTRQRLRsYNRHtLV in NEXCaM_BD (in vitro)
- SMPD1 (sphingomyelin phosphodiesterase 1): S510 DGNYSGSsHVVLDHE in ASMase_C (in vivo and in vitro)
- SQSTM1 (sequestosome 1): S349 sskEVDPstGELQsL (in vivo and in vitro)
- SRC (SRC proto-oncogene, non-receptor tyrosine kinase): S12 KSKPKDAsQRRRsLE (in vivo)
- STAT1 (signal transducer and activator of transcription 1): S727 TDNLLPMsPEEFDEV in STAT1_TAZ2bind (in vivo)
- STAT3 (signal transducer and activator of transcription 3): S727 NtIDLPMsPrTLDSL (in vivo and in vitro)
- TACSTD2 (tumor associated calcium signal transducer 2): S322 GELRkEPsL______ (in vivo)
- TBL1XR1 (TBL1X/Y related 1): S123 AAAsQQGsAKNGENT (in vivo)
- TIRAP (TIR domain containing adaptor protein): Y106 AAQDLVSyLEGSTAS in TIR_2 (in vitro)
- TNNI3 (troponin I3, cardiac type): T143 RGKFKRPtLRrVrIs in Troponin (in vitro); S23 PAPIRRRssNyRAyA in Troponin-I_N (in vitro); S24 APIRRRssNyRAyAt in Troponin-I_N (in vitro)
- TP53 (tumor protein p53): S46 AMDDLMLsPDDIEQW in TAD2 (in vivo and in vitro)
- TP73 (tumor protein p73): S289 GQVLGRRsFEGRICA in P53 (in vivo and in vitro)
- TRPV4 (transient receptor potential cation channel subfamily V member 4): S162 FDIVSRGsTADLDGL (in vivo); T175 GLLPFLLtHKKRLTD (in vivo); S189 DEEFREPsTGKTCLP (in vivo)
- TSC2 (TSC complex subunit 2): S939 sFRARstsLNERPKs (in vivo and in vitro); S932 DDtPEkDsFRARsts (in vivo and in vitro)
- YWHAB (tyrosine 3-monooxygenase/tryptophan 5-monooxygenase activation protein beta): S60 VVGARRssWRVISsI in 14-3-3 (in vitro, mouse kinase)
